A KEGG reference pathway (all organisms)

## Reaction sequence 1
1. ATP => 3'-Keto-3'-deoxy-ATP. Reaction R05668: ATP + NAD+ <=> 3'-Keto-3'-deoxy-ATP + NADH + H+ [EC 1.-.-.-]. Catalysed by puromycin biosynthesis protein Pur10 (pur10, K12628).
2. 3'-Keto-3'-deoxy-ATP => 3'-Keto-3'-deoxy-AMP. Reaction R05669: 3'-Keto-3'-deoxy-ATP <=> 3'-Keto-3'-deoxy-AMP + Diphosphate [EC 3.-.-.-]. Catalysed by puromycin biosynthesis protein Pur7 (pur7, K12629).
3. Reaction R05670: 3'-Keto-3'-deoxy-AMP <=> 3'-Amino-3'-deoxy-AMP [EC 2.-.-.-]. Catalysed by puromycin biosynthesis protein Pur4 (pur4, K12630).
4. Reaction R05671: 3'-Amino-3'-deoxy-AMP + L-Tyrosine <=> N6,N6,O-Tridemethylpuromycin-5'-phosphate. Catalysed by puromycin biosynthesis protein Pur6 (pur6, K12631).
5. N6,N6,O-Tridemethylpuromycin-5'-phosphate => N-Acetyl-N6,N6,O-tridemethylpuromycin-5'-phosphate. Reaction R05672: N6,N6,O-Tridemethylpuromycin-5'-phosphate + Acetyl-CoA <=> N-Acetyl-N6,N6,O-tridemethylpuromycin-5'-phosphate + CoA [EC 2.3.-.-]. Catalysed by puromycin N-acetyltransferase (pac, K12632).
6. N-Acetyl-N6,N6,O-tridemethylpuromycin-5'-phosphate => N-Acetyl-N6,O-didemethylpuromycin-5'-phosphate. Reaction R05673: N-Acetyl-N6,N6,O-tridemethylpuromycin-5'-phosphate + S-Adenosyl-L-methionine <=> N-Acetyl-N6,O-didemethylpuromycin-5'-phosphate + S-Adenosyl-L-homocysteine [EC 2.-.-.-]. Catalysed by N-methyl-transferase (pur5, K12633).
7. N-Acetyl-N6,O-didemethylpuromycin-5'-phosphate => N-Acetyl-O-demethylpuromycin-5'-phosphate. Reaction R05674: N-Acetyl-N6,O-didemethylpuromycin-5'-phosphate + S-Adenosyl-L-methionine <=> N-Acetyl-O-demethylpuromycin-5'-phosphate + S-Adenosyl-L-homocysteine [EC 2.-.-.-]. Catalysed by N-methyl-transferase (pur5, K12633).
8. Reaction R05675: N-Acetyl-O-demethylpuromycin-5'-phosphate <=> N-Acetyl-O-demethylpuromycin. Catalysed by puromycin biosynthesis protein Pur3 (pur3, K12634).
9. N-Acetyl-O-demethylpuromycin => N-Acetylpuromycin. Reaction R05676: N-Acetyl-O-demethylpuromycin + S-Adenosyl-L-methionine <=> N-Acetylpuromycin + S-Adenosyl-L-homocysteine [EC 2.1.1.38]. Catalysed by O-demethylpuromycin O-methyltransferase (dmpM, K12635).
10. N-Acetylpuromycin => Puromycin. Reaction R05677: N-Acetylpuromycin + H2O <=> Puromycin + Acetate. Catalysed by N-acetylpuromycin N-acetylhydrolase (napH, K12636).

## Reaction sequence 2
1. trans,trans-Farnesyl diphosphate => Pentalenene. Reaction R02305: trans,trans-Farnesyl diphosphate <=> Pentalenene + Diphosphate [EC 4.2.3.7]. Catalysed by pentalenene synthase (ptlA, K12250).
2. Pentalenene => Pentalen-13-al. Reaction R09814: Pentalenene + 4 Reduced ferredoxin + 4 H+ + 2 Oxygen <=> Pentalen-13-al + 4 Oxidized ferredoxin + 3 H2O [EC 1.14.15.32]. Catalysed by pentalenene oxygenase (ptlI, CYP183A, K15907).
3. Reaction R11315: Pentalen-13-al <=> 1-Deoxypentalenate.
4. 1-Deoxypentalenate => 1-Deoxy-11beta-hydroxypentalenate. Reaction R10157: 1-Deoxypentalenate + 2-Oxoglutarate + Oxygen <=> 1-Deoxy-11beta-hydroxypentalenate + Succinate + CO2 [EC 1.14.11.35]. Catalysed by 1-deoxypentalenic acid 11beta-hydroxylase (pntH, ptlH, K18056).
5. 1-Deoxy-11beta-hydroxypentalenate => 1-Deoxy-11-oxopentalenate. Reaction R10156: 1-Deoxy-11beta-hydroxypentalenate + NAD+ <=> 1-Deoxy-11-oxopentalenate + NADH + H+ [EC 1.1.1.340]. Catalysed by 1-deoxy-11beta-hydroxypentalenate dehydrogenase (ptlF, K17747).
6. 1-Deoxy-11-oxopentalenate => Pentalenolactone D. Reaction R10154: 1-Deoxy-11-oxopentalenate + NADPH + H+ + Oxygen <=> Pentalenolactone D + NADP+ + H2O [EC 1.14.13.170]. Catalysed by pentalenolactone D synthase (pntE, penE, K18091).
7. Pentalenolactone D => Pentalenolactone F. Reaction R10145: Pentalenolactone D + 2 2-Oxoglutarate + 2 Oxygen <=> Pentalenolactone F + 2 Succinate + 2 CO2 + H2O [EC 1.14.11.36]. Catalysed by pentalenolactone F synthase (pntD, penD, K18057).
8. Pentalenolactone F => Pentalenolactone. Reaction R10162: Pentalenolactone F + Oxygen + 2 Reduced ferredoxin + 2 H+ <=> Pentalenolactone + 2 Oxidized ferredoxin + 2 H2O [EC 1.14.19.8]. Catalysed by pentalenolactone synthase (penM, pntM, K17476).

## Reaction sequence 3
1. Anthranilate => Anthraniloyl-CoA. Reaction R00982: ATP + Anthranilate + CoA <=> AMP + Diphosphate + Anthraniloyl-CoA [EC 6.2.1.32]. Catalysed by anthranilate-CoA ligase (auaEII, K09460).
2. Anthraniloyl-CoA => 2-Methylquinolin-4-ol. Reaction R12049: Anthraniloyl-CoA + 2 Malonyl-CoA <=> 2-Methylquinolin-4-ol + 3 CO2 + 3 CoA [EC 2.3.1.-]. Catalysed by acyl carrier protein (acpP, acpM, K02078); PKS ketosynthase (KS/KS alpha) (auaC, K14245); PKS chain-length factor (CLF/KS beta) (auaD, K14246); anthranilate-CoA-ACP transferase (auaE, K22798). Genes: E. coli acpP.
3. 2-Methylquinolin-4-ol => Aurachin D. Reaction R12050: 2-Methylquinolin-4-ol + trans,trans-Farnesyl diphosphate <=> Aurachin D + Diphosphate [EC 2.5.1.-]. Catalysed by 2-methyl-4-hydroxyquinoline prenyltransferase (auaA, K22799).
4. Aurachin D => Aurachin C. Reaction R12051: Aurachin D + NADPH + H+ + Oxygen <=> Aurachin C + NADP+ + H2O [EC 1.14.13.-]. Catalysed by aurachin D monooxygenase (auaF, K22800).
5. Aurachin C => 4-Hydroxy-2-methyl-3-oxo-4-[(2E,6E)-farnesyl]-3,4-dihydroquinoline 1-oxide. Reaction R11382: Aurachin C + NADH + H+ + Oxygen <=> 4-Hydroxy-2-methyl-3-oxo-4-[(2E,6E)-farnesyl]-3,4-dihydroquinoline 1-oxide + NAD+ + H2O [EC 1.14.13.222]. Catalysed by aurachin C monooxygenase/isomerase (auaG, K21272). Alternatively: Reaction R11383: Aurachin C + NADPH + H+ + Oxygen <=> 4-Hydroxy-2-methyl-3-oxo-4-[(2E,6E)-farnesyl]-3,4-dihydroquinoline 1-oxide + NADP+ + H2O [EC 1.14.13.222]. Catalysed by aurachin C monooxygenase/isomerase (auaG, K21272).
6. 4-Hydroxy-2-methyl-3-oxo-4-[(2E,6E)-farnesyl]-3,4-dihydroquinoline 1-oxide => Aurachin B. Reaction R11149: Aurachin B + NAD+ + H2O <=> 4-Hydroxy-2-methyl-3-oxo-4-[(2E,6E)-farnesyl]-3,4-dihydroquinoline 1-oxide + NADH + H+ [EC 1.1.1.394]. Catalysed by aurachin B dehydrogenase (auaH, K21271).
7. Aurachin B => Aurachin B epoxide. Reaction R12052: Aurachin B + NADPH + H+ + Oxygen <=> Aurachin B epoxide + NADP+ + H2O [EC 1.14.13.-]. Catalysed by aurachin B monooxygenase (auaJ, K22801). Alternatively: Reaction R12053: Aurachin B + NADH + H+ + Oxygen <=> Aurachin B epoxide + NAD+ + H2O [EC 1.14.13.-]. Catalysed by aurachin B monooxygenase (auaJ, K22801).
8. Reaction R12054: Aurachin B epoxide <=> Aurachin A. Catalysed by aurichin B epoxide hydrolase (auaI, K22802).

## Reaction sequence 4
1. trans,trans-Farnesyl diphosphate => (+)-exo-beta-Bergamotene. Reaction R13104: trans,trans-Farnesyl diphosphate <=> (+)-exo-beta-Bergamotene + Diphosphate [EC 4.2.3.211]. Catalysed by (+)-exo-beta-bergamotene synthase (AF520, K22569).
2. (+)-exo-beta-Bergamotene => 5-Dehydro-6-demethoxyfumagillol. Reaction R13117: (+)-exo-beta-Bergamotene + 2 [Reduced NADPH---hemoprotein reductase] + 3 Oxygen <=> 5-Dehydro-6-demethoxyfumagillol + 2 [Oxidized NADPH---hemoprotein reductase] + 3 H2O [EC 1.14.14.184]. Catalysed by 5-dehydro-6-demethoxyfumagillol synthase (AF510, K21295).
3. 5-Dehydro-6-demethoxyfumagillol => 5-Dehydro-6-demethoxy-6-hydroxyfumagillol. Reaction R13122: 5-Dehydro-6-demethoxyfumagillol + 2-Oxoglutarate + Oxygen <=> 5-Dehydro-6-demethoxy-6-hydroxyfumagillol + Succinate + CO2 [EC 1.14.11.82]. Catalysed by 5-dehydro-6-demethoxyfumagillol dioxygenase (AF480, K22570).
4. 5-Dehydro-6-demethoxy-6-hydroxyfumagillol => 5-Dehydrofumagillol. Reaction R13123: S-Adenosyl-L-methionine + 5-Dehydro-6-demethoxy-6-hydroxyfumagillol <=> S-Adenosyl-L-homocysteine + 5-Dehydrofumagillol [EC 2.1.1.387]. Catalysed by 5-dehydro-6-demethoxy-6-hydroxyfumagillol O-methyltransferase (AF390-400, fmaD, K22571).
5. 5-Dehydrofumagillol => Fumagillol. Reaction R13106: Fumagillol + NADP+ <=> 5-Dehydrofumagillol + NADPH + H+ [EC 1.1.1.437]. Catalysed by 5-dehydrofumagillol 5-reductase (AF490, K22572).
6. New starting compound: Malonyl-CoA => Dodecapentaenoyl-[acyl-carrier protein]. Reaction R13145: Acetyl-CoA + 5 Malonyl-CoA + Acyl-carrier protein <=> Dodecapentaenoyl-[acyl-carrier protein] [EC 2.3.1.-]. Catalysed by fumagillin biosynthesis polyketide synthase (AF370, K22573).
7. Fumagillol + Dodecapentaenoyl-[acyl-carrier protein] => Prefumagillin. Reaction R13146: Fumagillol + Dodecapentaenoyl-[acyl-carrier protein] <=> Prefumagillin + Acyl-carrier protein. Catalysed by fumagillin biosynthesis transferase (AF380, K22574).
8. Reaction R13147: Prefumagillin <=> Fumagillin. Catalysed by fumagillin biosynthesis monooxygenase (AF470, K22575).

## Reaction sequence 5
1. Prephenate => 3-[(4R)-4-Hydroxycyclohexa-1,5-dien-1-yl]-2-oxopropanoate. Reaction R10934: Prephenate <=> 3-[(4R)-4-Hydroxycyclohexa-1,5-dien-1-yl]-2-oxopropanoate + CO2 [EC 4.1.1.100]. Catalysed by prephenate decarboxylase (bacA, K19546).
2. Reaction R11065: 3-[(4R)-4-Hydroxycyclohexa-1,5-dien-1-yl]-2-oxopropanoate <=> 3-[(1E,4R)-4-Hydroxycyclohex-2-en-1-ylidene]-2-oxopropanoate [EC 5.3.3.19]. Catalysed by 3-[(4R)-4-hydroxycyclohexa-1,5-dien-1-yl]-2-oxopropanoate isomerase (bacB, K19547).
3. Reaction R11066: 3-[(1E,4R)-4-Hydroxycyclohex-2-en-1-ylidene]-2-oxopropanoate <=> (3E)-3-[(1R,5R,6S)-5-Hydroxy-7-oxabicyclo[4.1.0]heptan-2-ylidene]-2-oxopropanoate.
4. (3E)-3-[(1R,5R,6S)-5-Hydroxy-7-oxabicyclo[4.1.0]heptan-2-ylidene]-2-oxopropanoate => 3-[(1R,2S,5R,6S)-5-Hydroxy-7-oxabicyclo[4.1.0]heptan-2-yl]-2-oxopropanoate. Reaction R11067: (3E)-3-[(1R,5R,6S)-5-Hydroxy-7-oxabicyclo[4.1.0]heptan-2-ylidene]-2-oxopropanoate + NADH + H+ <=> 3-[(1R,2S,5R,6S)-5-Hydroxy-7-oxabicyclo[4.1.0]heptan-2-yl]-2-oxopropanoate + NAD+. Catalysed by bacilysin biosynthesis oxidoreductase BacG (bacG, K19550).
5. 3-[(1R,2S,5R,6S)-5-Hydroxy-7-oxabicyclo[4.1.0]heptan-2-yl]-2-oxopropanoate => L-Dihydroanticapsin. Reaction R11068: 3-[(1R,2S,5R,6S)-5-Hydroxy-7-oxabicyclo[4.1.0]heptan-2-yl]-2-oxopropanoate + L-Phenylalanine <=> L-Dihydroanticapsin + Phenylpyruvate. Catalysed by bacilysin biosynthesis transaminase BacF (bacF, K19549).
6. L-Dihydroanticapsin => L-Anticapsin. Reaction R10917: L-Dihydroanticapsin + NAD+ <=> L-Anticapsin + NADH + H+ [EC 1.1.1.385]. Catalysed by dihydroanticapsin dehydrogenase (bacC, K19548).
7. L-Anticapsin => Bacilysin. Reaction R11064: L-Anticapsin + L-Alanine + ATP <=> Bacilysin + Orthophosphate + ADP [EC 6.3.2.49]. Catalysed by L-alanine-L-anticapsin ligase (bacD, K13037).

## Reaction sequence 6
1. Reaction R00661: Phosphoenolpyruvate <=> 3-Phosphonopyruvate [EC 5.4.2.9]. Catalysed by phosphoenolpyruvate phosphomutase (pepM, K01841); phosphoenolpyruvate phosphomutase / 2-hydroxyethylphosphonate cytidylyltransferase (fom1, K23999).
2. 3-Phosphonopyruvate => Phosphonoacetaldehyde. Reaction R04053: 3-Phosphonopyruvate <=> Phosphonoacetaldehyde + CO2 [EC 4.1.1.82]. Catalysed by phosphonopyruvate decarboxylase (K09459).
3. Phosphonoacetaldehyde => 2-Hydroxyethylphosphonate. Reaction R08861: Phosphonoacetaldehyde + NADPH + H+ <=> 2-Hydroxyethylphosphonate + NADP+. Catalysed by phosphonoacetaldehyde reductase (fomC, K12901).
4. 2-Hydroxyethylphosphonate => Cytidine 5'-{[hydroxy(2-hydroxyethyl)phosphonoyl]phosphate}. Reaction R12498: 2-Hydroxyethylphosphonate + CTP <=> Cytidine 5'-{[hydroxy(2-hydroxyethyl)phosphonoyl]phosphate} + Diphosphate [EC 2.7.7.104]. Catalysed by phosphoenolpyruvate phosphomutase / 2-hydroxyethylphosphonate cytidylyltransferase (fom1, K23999).
5. Cytidine 5'-{[hydroxy(2-hydroxyethyl)phosphonoyl]phosphate} => Cytidine 5'-({hydroxy[(S)-2-hydroxypropyl]phosphonoyl}phosphate). Reaction R12497: 2 S-Adenosyl-L-methionine + Cytidine 5'-{[hydroxy(2-hydroxyethyl)phosphonoyl]phosphate} + Reduced acceptor <=> S-Adenosyl-L-homocysteine + 5'-Deoxyadenosine + L-Methionine + Cytidine 5'-({hydroxy[(S)-2-hydroxypropyl]phosphonoyl}phosphate) + Acceptor [EC 2.1.1.308]. Catalysed by phosphonoacetaldehyde methylase (fom3, K12902).
6. Cytidine 5'-({hydroxy[(S)-2-hydroxypropyl]phosphonoyl}phosphate) => (S)-2-Hydroxypropylphosphonate. Reaction R12499: Cytidine 5'-({hydroxy[(S)-2-hydroxypropyl]phosphonoyl}phosphate) + H2O <=> (S)-2-Hydroxypropylphosphonate + CMP [EC 3.6.1.-]. Catalysed by HPP-CMP hydrolase (fomD, K24000).
7. (S)-2-Hydroxypropylphosphonate => Fosfomycin. Reaction R08863: (S)-2-Hydroxypropylphosphonate + Hydrogen peroxide <=> Fosfomycin + 2 H2O [EC 1.11.1.23]. Catalysed by (S)-2-hydroxypropylphosphonic acid epoxidase (fom4, K12903); (S)-2-hydroxypropylphosphonic acid epoxidase (hppE, K22392).

## Reaction sequence 7
1. FMN => 8-Demethyl-8-formylriboflavin 5'-phosphate. Reaction R11961: FMN + Oxygen <=> 8-Demethyl-8-formylriboflavin 5'-phosphate + H2O [EC 2.6.1.114]. Catalysed by 8-demethyl-8-aminoriboflavin-5'-phosphate synthase (rosB, K22598).
2. 8-Demethyl-8-formylriboflavin 5'-phosphate => 8-Carboxy-8-demethylriboflavin 5'-phosphate. Reaction R11962: 8-Demethyl-8-formylriboflavin 5'-phosphate + H2O + Acceptor <=> 8-Carboxy-8-demethylriboflavin 5'-phosphate + Reduced acceptor [EC 2.6.1.114]. Catalysed by 8-demethyl-8-aminoriboflavin-5'-phosphate synthase (rosB, K22598).
3. 8-Carboxy-8-demethylriboflavin 5'-phosphate => 8-Amino-8-demethylriboflavin 5'-phosphate. Reaction R11963: L-Glutamate + 8-Carboxy-8-demethylriboflavin 5'-phosphate + H2O + 2 Acceptor <=> 2-Oxoglutarate + 8-Amino-8-demethylriboflavin 5'-phosphate + CO2 + 2 Reduced acceptor [EC 2.6.1.114]. Catalysed by 8-demethyl-8-aminoriboflavin-5'-phosphate synthase (rosB, K22598).
4. 8-Amino-8-demethylriboflavin 5'-phosphate => 8-Amino-8-demethylriboflavin. Reaction R12114: 8-Amino-8-demethylriboflavin 5'-phosphate + H2O <=> 8-Amino-8-demethylriboflavin + Orthophosphate [EC 3.1.3.-].
5. 8-Amino-8-demethylriboflavin => 8-Demethyl-8-(methylamino)riboflavin. Reaction R11779: S-Adenosyl-L-methionine + 8-Amino-8-demethylriboflavin <=> S-Adenosyl-L-homocysteine + 8-Demethyl-8-(methylamino)riboflavin [EC 2.1.1.343]. Catalysed by 8-amino-8-demethylriboflavin N,N-dimethyltransferase (rosA, K22269).
6. 8-Demethyl-8-(methylamino)riboflavin => Roseoflavin. Reaction R11780: S-Adenosyl-L-methionine + 8-Demethyl-8-(methylamino)riboflavin <=> S-Adenosyl-L-homocysteine + Roseoflavin [EC 2.1.1.343]. Catalysed by 8-amino-8-demethylriboflavin N,N-dimethyltransferase (rosA, K22269).

## Reaction sequence 8
1. Reaction R11033: L-Arginine <=> N(omega)-Hydroxyarginine. Catalysed by Nomega-hydroxy-L-arginine synthase (dcsA, K19741).
2. N(omega)-Hydroxyarginine => Hydroxyurea + L-Ornithine. Reaction R10466: N(omega)-Hydroxyarginine + H2O <=> L-Ornithine + Hydroxyurea [EC 3.5.3.25]. Catalysed by Nomega-hydroxy-L-arginine amidinohydrolase (dcsB, K19723).
3. New starting compound: L-Serine => O-Acetyl-L-serine. Reaction R00586: L-Serine + Acetyl-CoA <=> O-Acetyl-L-serine + CoA [EC 2.3.1.30]. Catalysed by serine/homoserine O-acetyltransferase (dcsE, K19726).
4. O-Acetyl-L-serine + Hydroxyurea => O-Ureido-L-serine. Reaction R10461: O-Acetyl-L-serine + Hydroxyurea <=> O-Ureido-L-serine + Acetate [EC 2.6.99.3]. Catalysed by O-ureido-L-serine/cysteine synthase (dcsD, K19725).
5. Reaction R10488: O-Ureido-L-serine <=> O-Ureido-D-serine [EC 5.1.1.19]. Catalysed by O-ureido-serine racemase (dcsC, K19724).
6. O-Ureido-D-serine => Cycloserine. Reaction R10470: O-Ureido-D-serine + ATP + H2O <=> Cycloserine + CO2 + Ammonia + ADP + Orthophosphate [EC 6.3.3.5]. Catalysed by O-ureido-D-serine cyclo-ligase (dcsG, K19727).

## Reaction sequence 9
1. L-2,3-Diaminopropanoate => N3-Fumaroyl-L-2,3-diaminopropanoate. Reaction R10940: ATP + Fumarate + L-2,3-Diaminopropanoate <=> AMP + Diphosphate + N3-Fumaroyl-L-2,3-diaminopropanoate [EC 6.3.2.46]. Catalysed by fumarate---(S)-2,3-diaminopropanoate ligase (ddaG, K22113).
2. N3-Fumaroyl-L-2,3-diaminopropanoate => 3-{[(2E)-4-Amino-4-oxobut-2-enoyl]amino}-L-alanine. Reaction R12352: N3-Fumaroyl-L-2,3-diaminopropanoate + L-Glutamine + ATP + H2O <=> 3-{[(2E)-4-Amino-4-oxobut-2-enoyl]amino}-L-alanine + L-Glutamate + AMP + Diphosphate [EC 6.3.5.-]. Catalysed by N-3-fumaroyl-(S)-2,3-diaminopropanoate amidotransferase (ddaH, K01957).
3. 3-{[(2E)-4-Amino-4-oxobut-2-enoyl]amino}-L-alanine => Dapdiamide A. Reaction R10942: ATP + 3-{[(2E)-4-Amino-4-oxobut-2-enoyl]amino}-L-alanine + L-Valine <=> ADP + Orthophosphate + Dapdiamide A [EC 6.3.2.47]. Catalysed by dapdiamide synthase (ddaF, K22114).
4. From the product of step 2: 3-{[(2E)-4-Amino-4-oxobut-2-enoyl]amino}-L-alanine => Dapdiamide B. Reaction R10943: ATP + 3-{[(2E)-4-Amino-4-oxobut-2-enoyl]amino}-L-alanine + L-Isoleucine <=> ADP + Orthophosphate + Dapdiamide B [EC 6.3.2.47]. Catalysed by dapdiamide synthase (ddaF, K22114).
5. From the product of step 2: 3-{[(2E)-4-Amino-4-oxobut-2-enoyl]amino}-L-alanine => Dapdiamide C. Reaction R10944: ATP + 3-{[(2E)-4-Amino-4-oxobut-2-enoyl]amino}-L-alanine + L-Leucine <=> ADP + Orthophosphate + Dapdiamide C [EC 6.3.2.47]. Catalysed by dapdiamide synthase (ddaF, K22114).

## Reaction sequence 10
1. L-Aspartate => (2S)-2-Nitrobutanedioate. Reaction R12907: L-Aspartate + 3 NADPH + 3 H+ + 3 Oxygen <=> (2S)-2-Nitrobutanedioate + 3 NADP+ + 4 H2O [EC 1.14.13.248]. Catalysed by L-aspartate N-monooxygenase (nitrosuccinate-forming) (creE, K25562).
2. (2S)-2-Nitrobutanedioate => Nitrite. Reaction R12947: (2S)-2-Nitrobutanedioate <=> Fumarate + Nitrite [EC 4.3.99.5]. Catalysed by nitrosuccinate lyase (creD, K25597).
3. New starting compound: 3-Amino-4-hydroxybenzoate => 3-Amino-2,4-dihydroxybenzoate. Reaction R12912: 3-Amino-4-hydroxybenzoate + NADPH + H+ + Oxygen <=> 3-Amino-2,4-dihydroxybenzoate + NADP+ + H2O [EC 1.14.13.249]. Catalysed by 3-amino-4-hydroxybenzoate 2-monooxygenase (creL, ptmB3, K25563).
4. 3-Amino-2,4-dihydroxybenzoate => 3-Amino-2-hydroxy-4-methoxybenzoate. Reaction R12928: S-Adenosyl-L-methionine + 3-Amino-2,4-dihydroxybenzoate <=> S-Adenosyl-L-homocysteine + 3-Amino-2-hydroxy-4-methoxybenzoate [EC 2.1.1.380]. Catalysed by 3-amino-4-hydroxybenzoate 4-O-methyltransferase (creN, K25594).
5. Nitrite + 3-Amino-2-hydroxy-4-methoxybenzoate => Cremeomycin. Reaction R12943: ATP + 3-Amino-2-hydroxy-4-methoxybenzoate + Nitrite <=> AMP + Diphosphate + Cremeomycin + H2O [EC 6.7.1.1]. Catalysed by 3-amino-2-hydroxy-4-methoxybenzoate diazotase (creM, K25598).

## Reaction sequence 11
1. D-Glucose 6-phosphate => 3-Dehydro-D-glucose 6-phosphate. Reaction R10519: D-Glucose 6-phosphate + NAD+ <=> 3-Dehydro-D-glucose 6-phosphate + NADH + H+ [EC 1.1.1.361]. Catalysed by glucose-6-phosphate 3-dehydrogenase (ntdC, K18652).
2. 3-Dehydro-D-glucose 6-phosphate => Kanosamine 6-phosphate. Reaction R10698: Kanosamine 6-phosphate + 2-Oxoglutarate <=> 3-Dehydro-D-glucose 6-phosphate + L-Glutamate [EC 2.6.1.104]. Catalysed by 3-dehydro-glucose-6-phosphate---glutamate transaminase (ntdA, K18653).
3. Kanosamine 6-phosphate => Kanosamine. Reaction R10547: Kanosamine 6-phosphate + H2O <=> Kanosamine + Orthophosphate [EC 3.1.3.92]. Catalysed by kanosamine-6-phosphate phosphatase (ntdB, K18654).

## Reaction sequence 12
1. Reaction R09714: Geranylgeranyl diphosphate <=> Terpentedienyl diphosphate [EC 5.5.1.15]. Catalysed by terpentedienyl-diphosphate synthase (cyc1, K19835).
2. Terpentedienyl diphosphate => Terpentetriene. Reaction R09684: Terpentedienyl diphosphate <=> Terpentetriene + Diphosphate [EC 4.2.3.36]. Catalysed by terpentetriene synthase (cyc2, K19834).
3. Reaction R11069: Terpentetriene <=> Terpentecin.

## Further reactions
1-Deoxypentalenate => Pentalenate. Reaction R10158: 1-Deoxypentalenate + Reduced ferredoxin + Oxygen <=> Pentalenate + Oxidized ferredoxin + H2O [EC 1.14.15.11]. Catalysed by pentalenic acid synthase (CYP105D, K17876).
1-Deoxy-11-oxopentalenate => Neopentalenolactone D. Reaction R10155: 1-Deoxy-11-oxopentalenate + NADPH + H+ + Oxygen <=> Neopentalenolactone D + NADP+ + H2O [EC 1.14.13.171]. Catalysed by pentalenolactone D synthase (pntE, penE, K18091).
Phosphonoacetaldehyde => 2-Hydroxyethylphosphonate. Reaction R09478: 2-Hydroxyethylphosphonate + NAD+ <=> Phosphonoacetaldehyde + NADH + H+ [EC 1.1.1.309]. Catalysed by phosphonoacetaldehyde reductase (phpC, K12904).
Links beta-Hydroxyarginine and L-Capreomycidine. Reaction R09364: beta-Hydroxyarginine <=> L-Capreomycidine + H2O [EC 4.2.1.145]. Catalysed by capreomycidine synthase (vioD, K20615).
O-Phospho-L-serine => N-[(2S)-2-Amino-2-carboxyethyl]-L-glutamate. Reaction R11705: O-Phospho-L-serine + L-Glutamate <=> N-[(2S)-2-Amino-2-carboxyethyl]-L-glutamate + Orthophosphate [EC 2.5.1.140]. Catalysed by N-(2-amino-2-carboxyethyl)-L-glutamate synthase (sbnA, K21949).
N-[(2S)-2-Amino-2-carboxyethyl]-L-glutamate => L-2,3-Diaminopropanoate. Reaction R11655: N-[(2S)-2-Amino-2-carboxyethyl]-L-glutamate + NAD+ + H2O <=> 2-Oxoglutarate + L-2,3-Diaminopropanoate + NADH + H+ [EC 1.5.1.51]. Catalysed by N-[(2S)-2-amino-2-carboxyethyl]-L-glutamate dehydrogenase (sbnB, K21721).
Reaction R13809: 7-Cyano-7-carbaguanine + 5-Phospho-alpha-D-ribose 1-diphosphate <=> 7-Cyano-7-deazaguanosine-5'-monophosphate + Diphosphate [EC 2.4.2.-].
Reaction R13810: 7-Cyano-7-deazaguanosine-5'-monophosphate + NADPH + H+ <=> 7-Cyano-7-deazainosine-5'-monophosphate + NADP+ + Ammonia [EC 1.7.1.-].
Reaction R13811: 7-Cyano-7-deazainosine-5'-monophosphate + GTP + L-Aspartate <=> N6-(1,2-Dicarboxyethyl)-7-cyano-7-deazaadenosine-5'-monophosphate + GDP + Orthophosphate [EC 6.3.4.-].
Reaction R13812: N6-(1,2-Dicarboxyethyl)-7-cyano-7-deazaadenosine-5'-monophosphate <=> 7-Cyano-7-deazaadenosine-5'-monophosphate + Fumarate [EC 4.3.2.-].
Reaction R13813: 7-Cyano-7-deazaadenosine-5'-monophosphate + H2O <=> Toyocamycin + Orthophosphate [EC 3.1.3.-].
Reaction R13814: Toyocamycin + H2O <=> Sangivamycin [EC 4.2.1.-].

## Other orthologs on the map
L-arginine hydroxylase (vioC, K20612) [EC 1.14.11.41]

## Other compounds on the map
Pyruvate (C00022)
Acetyl-CoA (C00024)
L-Glutamate (C00025)
2-Oxoglutarate (C00026)
Oxaloacetate (C00036)
D-Fructose 6-phosphate (C00085)
Isopentenyl diphosphate (C00129)
3-Phospho-D-glycerate (C00197)
Chorismate (C00251)
D-Erythrose 4-phosphate (C00279)
L-Aspartate 4-semialdehyde (C00441)
3-(4-Hydroxyphenyl)pyruvate (C01179)
Viomycin (C01540)

This pathway is Biosynthesis of various antibiotics.
KEGG reference pathway map00998
Class: Metabolism > Biosynthesis of other secondary metabolites

## Modules
Roseoflavin biosynthesis, FMN => roseoflavin (M00890)
Cycloserine biosynthesis, arginine/serine => cycloserine (M00785)
Pentalenolactone biosynthesis, farnesyl-PP => pentalenolactone (M00819)
Kanosamine biosynthesis, glucose-6P => kanosamine (M00877)
Puromycin biosynthesis, ATP => puromycin (M00889)
Aurachin biosynthesis, anthranilate => aurachin A (M00848)
Bacilysin biosynthesis, prephenate => bacilysin (M00787)
Terpentecin biosynthesis, GGAP => terpentecin (M00788)
Fumagillin biosynthesis, farnesyl-PP => fumagillin (M00969)
Fosfomycin biosynthesis, phosphoenolpyruvate => fosfomycin (M00903)
Dapdiamides biosynthesis, L-2,3-diaminopropanoate => dapdiamide A/B/C (M00904)
Cremeomycin biosynthesis, aspartate/3,4-AHBA => cremeomycin (M00951)

## Related pathways
Glycolysis / Gluconeogenesis (map00010)
Citrate cycle (TCA cycle) (map00020)
Pentose phosphate pathway (map00030)
Arginine biosynthesis (map00220)
Alanine, aspartate and glutamate metabolism (map00250)
Glycine, serine and threonine metabolism (map00260)
Phenylalanine, tyrosine and tryptophan biosynthesis (map00400)
Phosphonate and phosphinate metabolism (map00440)
Terpenoid backbone biosynthesis (map00900)

## Includes
Kanosamine biosynthesis, Aurachin biosynthesis, Bacilysin biosynthesis, Puromycin biosynthesis, Dapdiamides biosynthesis, Fosfomycin biosynthesis, Cremeomycin biosynthesis, Fumagillin biosynthesis, Pentalenolactone biosynthesis, Terpentecin biosynthesis, Roseoflavin biosynthesis, Cycloserine biosynthesis

## References
Sandmann A et al. A Type II polyketide synthase from the gram-negative Bacterium Stigmatella aurantiaca is involved in Aurachin alkaloid biosynthesis. Angew Chem Int Ed Engl 46:2712-6 (2007) doi:10.1002/anie.200603513
Vetter ND et al. A previously unrecognized kanosamine biosynthesis pathway in Bacillus subtilis. J Am Chem Soc 135:5970-3 (2013) doi:10.1021/ja4010255
Ozcengiz G and Ogulur I. Biochemistry, genetics and regulation of bacilysin biosynthesis and its significance more than an antibiotic. N Biotechnol 32:612-9 (2015) doi:10.1016/j.nbt.2015.01.006
Tercero JA et al. The biosynthetic pathway of the aminonucleoside antibiotic puromycin, as deduced from the molecular analysis of the pur cluster of Streptomyces alboniger. J Biol Chem 271:1579-90 (1996) PMID:8576156
Hollenhorst MA et al. The ATP-dependent amide ligases DdaG and DdaF assemble the fumaramoyl-dipeptide scaffold of the dapdiamide antibiotics. Biochemistry 48:10467-72 (2009) doi:10.1021/bi9013165
Schwarz J et al. Identification of the Key Enzyme of Roseoflavin Biosynthesis. Angew Chem Int Ed Engl 55:6103-6 (2016) doi:10.1002/anie.201600581
Kumagai T et al. Molecular cloning and heterologous expression of a biosynthetic gene cluster for the antitubercular agent D-cycloserine produced by Streptomyces lavendulae. Antimicrob Agents Chemother 54:1132-9 (2010) doi:10.1128/AAC.01226-09
Hamano Y et al. Functional analysis of eubacterial diterpene cyclases responsible for biosynthesis of a diterpene antibiotic, terpentecin. J Biol Chem 277:37098-104 (2002) doi:10.1074/jbc.M206382200
Quaderer R et al. Pentalenolactone biosynthesis. Molecular cloning and assignment of biochemical function to PtlI, a cytochrome P450 of Streptomyces avermitilis. J Am Chem Soc 128:13036-7 (2006) doi:10.1021/ja0639214
Hidaka T et al. Cloning and nucleotide sequence of fosfomycin biosynthetic genes of Streptomyces wedmorensis. Mol Gen Genet 249:274-80 (1995) PMID:7500951
Lin HC et al. Generation of complexity in fungal terpene biosynthesis: discovery of a multifunctional cytochrome P450 in the fumagillin pathway. J Am Chem Soc 136:4426-36 (2014) doi:10.1021/ja500881e
PubMed ids linked to this entry: 12138123, 17017767, 17335090, 19807062, 20086163, 23586652, 24568283, 25644640, 27062037, 7500951, 8576156
